SynGO synapse annotation of C1ql3
GO-CAM causal activity model. Organism: Mus musculus.
Rationale: Fig.5: "Nrx3-C1ql2/3 Signaling Recruits KARs in Cultured Hippocampal Neurons" - "To define the roles for Nrx3-C1ql2/3 interactions in organizing KAR-containing synapses, we expressed Nrx3β+SS525b together with C1ql2 and C1ql3 (C1ql2+3) on the surface of HEK293 cells and cocultured them with C1ql2/3 null hippocampal neurons. We found that endogenous GluK2/3, as well as neuroligin 1 (NL1, a receptor that binds to all Nrx isoforms) and PSD95, accumulated in hippocampal neurons contacting HEK293 cells (Figure 5A). ". Experimental description: - Endogenous C1ql2, C1ql3, and GluK2/3 immunoreactivities in WT hippocampus. Arrows indicate CA3 stratum lucidum. Insets show immunoreactivity in mice lacking a corresponding gene to confirm antibody specificity. (Legend Fig. 1A, p. 754) - Overexpressed C1QL3 is of rat species: "A series of constructs for Mus musculus C1ql2 proteins (NP_997116) and C1ql3 proteins (NP_694795) with an N-terminal or a C-terminal hemagglutinin (HA)-tag were amplified by PCR"
Gene products: C1ql3

Annotated activities:
1. activity of C1ql3 [PMID 27133466]
   part of: postsynaptic density assembly (occurs in glutamatergic synapse (part of hippocampal formation)) [PMID 27133466]